A biochemical reaction

Equation:
(2R)-O-Phospho-3-sulfolactate <=> Sulfite + Phosphoenolpyruvate

Compounds:
* Phosphoenolpyruvate (C00074, C3H5O6P)
* Sulfite (C00094, H2SO3)
* (2R)-O-Phospho-3-sulfolactate (C11536, C3H7O9PS)

Substrate-product pairs:
* Phosphoenolpyruvate / (2R)-O-Phospho-3-sulfolactate (RC01799)

Pathways:
* Methane metabolism (map00680)
* Metabolic pathways (map01100)
* Microbial metabolism in diverse environments (map01120)
* Biosynthesis of cofactors (map01240)

Modules:
* Coenzyme M biosynthesis (M00358)

Name of this reaction: (2R)-O-phospho-3-sulfolactate sulfo-lyase
KEGG reaction R07476

Enzymes:
* phosphosulfolactate synthase (EC 4.4.1.19)

Orthologs:
* phosphosulfolactate synthase (comA, K08097)

Cross-references:
* RHEA: 22787
